UDP-N-acetyl-alpha-D-glucosamine biosynthesis in Aliivibrio fischeri (strain MJ11) (Vibrio fischeri)

Class: Nucleotide-sugar biosynthesis

Sub-pathway: N-acetyl-alpha-D-glucosamine 1-phosphate from alpha-D-glucosamine 6-phosphate (route II)
Step 2 of 2: Bifunctional protein GlmU, gene glmU (VFMJ11_2697), UniProt B5FCY9, EC 2.7.7.23, 2.3.1.157
  alpha-D-glucosamine 1-phosphate + acetyl-CoA = N-acetyl-alpha-D-glucosamine 1-phosphate + CoA + H(+) [RHEA:13725]
  N-acetyl-alpha-D-glucosamine 1-phosphate + UTP + H(+) = UDP-N-acetyl-alpha-D-glucosamine + diphosphate [RHEA:13509]
  Cofactors: Mg(2+)
  Location: Cytoplasm
  Function: Catalyzes the last two sequential reactions in the de novo biosynthetic pathway for UDP-N-acetylglucosamine (UDP-GlcNAc). The C-terminal domain catalyzes the transfer of acetyl group from acetyl coenzyme A to glucosamine-1-phosphate (GlcN-1-P) to produce N-acetylglucosamine-1-phosphate (GlcNAc-1-P), which is converted into UDP-GlcNAc by the transfer of uridine 5-monophosphate (from uridine 5-triphosphate), a reaction catalyzed by the N-terminal domain.
  Evidence for the pathway: by sequence model

Sub-pathway: UDP-N-acetyl-alpha-D-glucosamine from N-acetyl-alpha-D-glucosamine 1-phosphate
Step 1 of 1: Bifunctional protein GlmU, gene glmU (VFMJ11_2697), UniProt B5FCY9, EC 2.7.7.23, 2.3.1.157
  alpha-D-glucosamine 1-phosphate + acetyl-CoA = N-acetyl-alpha-D-glucosamine 1-phosphate + CoA + H(+) [RHEA:13725]
  N-acetyl-alpha-D-glucosamine 1-phosphate + UTP + H(+) = UDP-N-acetyl-alpha-D-glucosamine + diphosphate [RHEA:13509]
  Cofactors: Mg(2+)
  Location: Cytoplasm
  Function: Catalyzes the last two sequential reactions in the de novo biosynthetic pathway for UDP-N-acetylglucosamine (UDP-GlcNAc). The C-terminal domain catalyzes the transfer of acetyl group from acetyl coenzyme A to glucosamine-1-phosphate (GlcN-1-P) to produce N-acetylglucosamine-1-phosphate (GlcNAc-1-P), which is converted into UDP-GlcNAc by the transfer of uridine 5-monophosphate (from uridine 5-triphosphate), a reaction catalyzed by the N-terminal domain.
  Evidence for the pathway: by sequence model
